MNXR106080: Resistance-Nodulation-Cell Division (RND)

Reaction: hydrogencarbonate (MNXM1094693) [side 1] + S-glutathionyl-ethacrynic-acid (MNXM162248) [side 1] + glycoursodeoxycholate (MNXM162410) [side 2] = hydrogencarbonate (MNXM1094693) [side 2] + S-glutathionyl-ethacrynic-acid (MNXM162248) [side 2] + glycoursodeoxycholate (MNXM162410) [side 1]
Mass and charge balanced. Transport between compartments.
Compounds:
- hydrogencarbonate (MNXM1094693; chebi:17544), CHO3, charge -1, SMILES [H]OC(=O)[O-]
- S-glutathionyl-ethacrynic-acid (MNXM162248; biggM:HC02201), C23H27Cl2N3O9S, charge 0, SMILES C=C(CC)C(=O)C1=C(Cl)C(Cl)=C(OCC(=O)SC[C@H](NC(=O)CC[C@H](N)C(=O)O)C(=O)NCC(=O)O)C=C1
- glycoursodeoxycholate (MNXM162410; chebi:132030), C26H42NO5, charge -1, SMILES C[C@H](CCC(=O)NCC(=O)[O-])[C@H]1CC[C@H]2[C@@H]3[C@@H](O)C[C@@H]4C[C@H](O)CC[C@]4(C)[C@H]3CC[C@]12C
EC numbers: 2.A.60.1.14

The same reaction in each source database:
- BiGG r2183 (Resistance-Nodulation-Cell Division (RND)): Bicarbonate [extracellular] + Glycoursodeoxycholate [cytosol] + S-glutathionyl-ethacrynic-acid [extracellular] = Bicarbonate [cytosol] + Glycoursodeoxycholate [extracellular] + S-glutathionyl-ethacrynic-acid [cytosol]
